EC 1.11.1.7: peroxidase

Reaction catalysed:
- 2 a phenolic donor + H2O2 = 2 a phenolic radical donor + 2 H2O
Other names: lactoperoxidase
Comments:
- Heme proteins with histidine as proximal ligand.
- The iron in the resting enzyme is Fe(III).
- They also peroxidize non-phenolic substrates such as 3,3',5,5'-tetramethylbenzidine (TMB) and 2,2'-azinobis(3-ethylbenzthiazoline-6-sulfonic acid) (ABTS).
- Certain peroxidases (e.g. lactoperoxidase, SBP) oxidize bromide, iodide and thiocyanate.
Class: Oxidoreductases (EC 1.-.-.-) > Acting on a peroxide as acceptor (EC 1.11.-.-) > Peroxidases (EC 1.11.1.-)
Rhea reactions: 2 a phenolic donor + H2O2 = 2 a phenolic radical donor + 2 H2O (RHEA:56136)
Cofactors recorded on its proteins: heme b (185), Ca(2+) (171), Fe cation (2), Zn(2+) (2), heme (1), Mn(2+) (1)

Swiss-Prot proteins (192 in 55 organisms):
- Aedes aegypti (Yellowfever mosquito) (Culex aegypti): pxt (P82600)
- Aloe vera (Aloe) (Aloe barbadensis): P84752, P84753
- Amycolatopsis sp. (strain ATCC 39116 / 75iv2): dyp2 (K7N5M8)
- Anopheles gambiae (African malaria mosquito): pxt (Q7QH73)
- Arabidopsis thaliana (Mouse-ear cress): PER10 (Q9FX85), PER11 (Q96519), PER12 (Q96520), PER13 (O49293), PER14 (Q9SI17), PER15 (Q9SI16), PER16 (Q96518), PER17 (Q9SJZ2), PER18 (Q9SK52), PER19 (O22959), PER1 (P0DI10), PER20 (Q9SLH7), PER21 (Q42580), PER22 (P24102), PER23 (O80912), PER24 (Q9ZV04), PER25 (O80822), PER26 (O22862), PER27 (Q43735), PER28 (Q9SS67), PER29 (Q9LSP0), PER2 (Q67Z07), PER30 (Q9LSY7), PER31 (Q9LHA7), PER32 (Q9LHB9), PER33 (P24101), PER34 (Q9SMU8), PER35 (Q96510), PER36 (Q9SD46), PER37 (Q9LDN9), PER38 (Q9LDA4), PER39 (Q9SUT2), PER3 (O23044), PER40 (O23474), PER41 (O23609), PER42 (Q9SB81), PER43 (Q9SZH2), PER44 (Q93V93), PER45 (Q96522), PER46 (O81772), PER47 (Q9SZB9), PER48 (O81755), PER49 (O23237), PER4 (Q9LE15), PER50 (Q43731), PER51 (Q9SZE7), PER52 (Q9FLC0), PER53 (Q42578), PER54 (Q9FG34), PER55 (Q96509), PER56 (Q9LXG3), PER57 (Q43729), PER58 (P59120), PER59 (Q39034), PER5 (Q9M9Q9), PER60 (Q9FMR0), PER61 (Q9FLV5), PER62 (Q9FKA4), PER63 (Q9FL16), PER64 (Q43872), PER65 (Q9FJR1), PER66 (Q9LT91), PER67 (Q9LVL2), PER68 (Q9LVL1), PER69 (Q96511), PER6 (O48677), PER70 (Q9FMI7), PER71 (Q43387), PER72 (Q9FJZ9), PER73 (Q43873), PER7 (Q9SY33), PER8 (Q9LNL0), PER9 (Q96512), PAP17 (Q9SCX8), PAP26 (Q949Y3)
- Arachis hypogaea (Peanut): PNC1 (P22195), PNC2 (P22196)
- Armoracia rusticana (Horseradish) (Armoracia laphatifolia): PRXC1A (P00433), PRXC1B (P15232), PRXC1C (P15233), PRXC2 (P17179), PRXC3 (P17180), HRPA2 (P80679), HRPE5 (P59121), HRPN (Q42517)
- Arthromyces ramosus: P28313
- Auricularia auricula-judae (Judas ear fungus) (Tremella auricula-judae): dyp1 (I2DBY1)
- Betula pendula (European white birch) (Betula verrucosa): P85331, P85333, P85334, P85335, P85351, P85332
- Bos taurus (Bovine): LPO (P80025)
- Brassica rapa subsp. rapa (Turnip): P00434
- Bubalus bubalis (Domestic water buffalo): LPO (A5JUY8)
- Caenorhabditis elegans: hpx-2 (P90820), mlt-7 (Q23490), skpo-1 (Q20616)
- Capra hircus (Goat): LPO (A0A452E9Y6)
- Capsicum annuum (Capsicum pepper): P85999, P86000, P86001, P86002, P86003, P86004, P86006, P86007, P86008
- Catharanthus roseus (Madagascar periwinkle) (Vinca rosea): P85439
- Coprinopsis cinerea (Inky cap fungus) (Hormographiella aspergillata): CIP1 (P28314)
- Coprinopsis cinerea (strain Okayama-7 / 130 / ATCC MYA-4618 / FGSC 9003) (Inky cap fungus) (Hormographiella aspergillata): CIP1 (A8NK72)
- Cucumis sativus (Cucumber): P19135
- Cycas revoluta (Sago palm): P85346, P85347, P85348, P85349, P85431, P85432, P85433, P85434, P85976
- Cynara cardunculus var. scolymus (Globe artichoke) (Cynara scolymus): P84714
- Daucus carota (Wild carrot): P86067, P86054, P86055, P86056, P86057, P86058, P86062, P86063, P86064, P86066
- Drosophila melanogaster (Fruit fly): Pxt (Q9VEG6), Pxd (Q01603)
- Equus caballus (Horse): EPX (F6RBT1)
- Exidia glandulosa (Black witches' butter) (Tremella glandulosa): dyp1 (I2DBY2)
- Ginkgo biloba (Ginkgo) (Maidenhair tree): P85317
- Homo sapiens (Human): EPX (P11678), LPO (P22079)
- Hordeum vulgare (Barley): P27337, Q01548
- Ipomoea batatas (Sweet potato) (Convolvulus batatas): pod (Q9LEH3), O04795, O04796
- Lupinus polyphyllus (Large-leaved lupine): P16147
- Medicago truncatula (Barrel medic) (Medicago tribuloides): RIP1 (Q40372)
- Mesocricetus auratus (Golden hamster): LPO (Q8R481)
- Mus musculus (Mouse): Epx (P49290), Lpo (Q5SW46)
- Mycena epipterygia (Yellow-stemmed mycena): dyp1 (I2DBY3)
- Mycetinis scorodonius (Garlic mushroom) (Marasmius scorodonius): msp1 (B0BK71)
- Mycobacterium tuberculosis (strain ATCC 25618 / H37Rv): dyp (I6Y4U9)
- Mycolicibacterium paratuberculosis (strain ATCC BAA-968 / K-10) (Mycobacterium paratuberculosis): MAP_0631c (Q743F4)
- Nicotiana sylvestris (Wood tobacco) (South American tobacco): Q02200
- Nicotiana tabacum (Common tobacco): poxN1 (Q9XIV8), P11965
- Oryza sativa subsp. indica (Rice): PRX112 (A2YPX3)
- Oryza sativa subsp. japonica (Rice): PRX74 (P37834), PRX112 (Q0D3N0)
- Pleurotus pulmonarius (Pale oyster mushroom) (Agaricus pulmonarius): B3EWG7
- Pseudotsuga menziesii (Douglas-fir) (Abies menziesii): P85957
- Solanum lycopersicum (Tomato) (Lycopersicon esculentum): TAP1 (P15003), TAP2 (P15004), P85996, P85998
- Solanum tuberosum (Potato): P12437
- Sorghum bicolor (Sorghum) (Sorghum vulgare): Sb03g046810 (P84516)
- Sulfolobus acidocaldarius (strain ATCC 33909 / DSM 639 / JCM 8929 / NBRC 15157 / NCIMB 11770): cyp119 (Q55080)
- Sus scrofa (Pig): EPX (P80550)
- Taiwanofungus camphoratus (Poroid brown-rot fungus) (Antrodia camphorata): LnP (C0IW58)
- Triticum aestivum (Wheat): Q05855, P15984
- Vitis rotundifolia (Muscadine grape): P86103
- Vitis vinifera (Grape): P86014, P85994, P86015, GSVIVT00023967001 (A7NY33), GSVIVT00037159001 (A7QEU4), P85995
- Zea mays (Maize): PER1 (A5H8G4), PER2 (Q9FEQ8), PER42 (A5H453), PER66 (A5H454), PER70 (A5H452)
- Zinnia elegans (Garden zinnia) (Zinnia violacea): POD1 (Q4W1I8), POD3 (Q4W1I9)
